Nitrotoluene Degradation (MetaCyc pathway class)

ModelSEED biochemistry holds 46 reactions in this class.

Broader classes: Nitroaromatic Compound Degradation; Aromatic Compound Degradation; Degradation/Utilization/Assimilation

Narrower classes: 4-Nitrotoluene Degradation

Pathways whose reactions all fall in this class (4):
- 2,4,6-trinitrotoluene degradation (24 reactions)
- 2-nitrotoluene degradation (6 reactions)
- 4-nitrotoluene degradation I (5 reactions)
- 4-nitrotoluene degradation II (11 reactions)